large subunit ribosomal protein L26e
KEGG ortholog K02898
Symbol: RP-L26e, RPL26

Pathways:
* Ribosome (map03010)
* Coronavirus disease - COVID-19 (map05171)

Diseases:
* Diamond-Blackfan anemia (H00237)

Functional classification:
* KEGG Orthology (KO) > Brite Hierarchies > Protein families: genetic information processing > Ribosome
* Ribosome > Ribosomal proteins > Eukaryotes > Large subunit
* Ribosomal proteins [br01610.html] > Ribosomal proteins in prokaryotes and eukaryotes

Genes in model organisms:
* Homo sapiens (human): RPL26L1, RPL26
* Mus musculus (house mouse): Rpl26
* Drosophila melanogaster (fruit fly): RpL26
* Caenorhabditis elegans (nematode): rpl-26
* Saccharomyces cerevisiae (budding yeast): RPL26B, RPL26A
* Arabidopsis thaliana (thale cress): AT3G49910, AT5G67510
* Rattus norvegicus (rat): Rpl26, Rpl26-ps13
* Danio rerio (zebrafish): rpl26
* Schizosaccharomyces pombe (fission yeast): rpl26
* Oryza sativa japonica (Japanese rice): 4325478, 4349791, 4351513

Cross-references:
* COG: COG0198
* GO: 0022625

References:
* Gazda HT et al. Frameshift mutation in p53 regulator RPL26 is associated with multiple physical abnormalities and a specific pre-ribosomal RNA processing defect in diamond-blackfan anemia. Hum Mutat 33:1037-44 (2012) doi:10.1002/humu.22081
